SynGO synapse annotation of Dact1
GO-CAM causal activity model. Organism: Mus musculus.
Rationale: Fig.2: "Dact1 mutant neurons have simpler dendritic arbors, fewer spines, and more filopodia; phenotypes rescued by recombinant Dact1" Fig.3: "Dact1 mutant neurons have fewer excitatory synapses; inhibitory synapses are spared". Experimental description: - "Dact1 is a postsynaptic protein required for dendrite, spine, and excitatory synapse development in the mouse forebrain"
Gene products: Dact1

Annotated activities:
1. activity of Dact1 [confocal microscopy, knockout, patch-clamp recording: PMID 20335472]
   part of: regulation of postsynapse organization (occurs in glutamatergic synapse (part of hippocampal formation)) [PMID 20335472]